Transcription factor: ZNF436 (zinc finger protein 436)
Species: Homo sapiens
Database: CollecTRI
Content: signed transcription factor to target gene interactions collected from curated and text-mined resources

Targets with no sign in the literature, counted as activated by default (7):
- KRT27 (keratin 27): ExTRI; PMID 17542650
- ME3 (malic enzyme 3): ExTRI; PMID 17542650
- PSEN1 (presenilin 1): ExTRI; PMID 20036849, 22607268
- RNF114 (ring finger protein 114): ExTRI; PMID 20515446
- SMARCA4 (SWI/SNF related BAF chromatin remodeling complex subunit ATPase 4): ExTRI; PMID 15731117
- SNCA (synuclein alpha): ExTRI; PMID 19549071
- TRIM28 (tripartite motif containing 28): ExTRI; PMID 19695231
